SC-66 compound
Homo sapiens, Comparative Toxicogenomics Database, MeSH C000598518

SC-66 compound results in decreased expression of protein:
- BCL2, CCND1, CTNNB1, MMP2, SNAI1, VIM (PMID 34687144)
- CASP12, CDK2, CDK6, MKI67, SQSTM1 (PMID 37741534)

SC-66 compound results in increased expression of protein:
- ATF4, CDKN1A, CYCS, DDIT3, ERN1, HSPA5 (PMID 37741534)
- BAX, CDH1 (PMID 34687144)

SC-66 compound results in increased expression of mRNA:
- ATF4, DDIT3, ERN1, HSPA5 (PMID 37741534)

SC-66 compound results in increased cleavage of protein:
- CASP9, PARP1 (PMID 37741534)
- CASP3 (PMID 34687144)

SC-66 compound results in decreased phosphorylation of protein:
- AKT1, GSK3B (PMID 34687144)

SC-66 compound results in increased phosphorylation of protein:
- EIF2AK3, EIF2S1 (PMID 37741534)

SC-66 compound results in increased lipidation of protein:
- MAP1LC3B (PMID 37741534)

Interactions in context:
- AKT activator SC79 inhibits the reaction [SC-66 compound results in decreased phosphorylation of AKT1 protein] (PMID 37741534)
- Chir 99021 inhibits the reaction [SC-66 compound results in decreased phosphorylation of AKT1 protein] (PMID 34687144)
- Cisplatin promotes the reaction [SC-66 compound results in decreased phosphorylation of AKT1 protein] (PMID 34687144)
- SC-66 compound promotes the reaction [Cisplatin results in decreased phosphorylation of AKT1 protein] (PMID 34687144)
- 4-phenylbutyric acid inhibits the reaction [SC-66 compound results in increased expression of ATF4 protein] (PMID 37741534)
- Chir 99021 inhibits the reaction [SC-66 compound results in increased expression of BAX protein] (PMID 34687144)
- Cisplatin promotes the reaction [SC-66 compound results in increased expression of BAX protein] (PMID 34687144)
- SC-66 compound promotes the reaction [Cisplatin results in increased expression of BAX protein] (PMID 34687144)
- Chir 99021 inhibits the reaction [SC-66 compound results in decreased expression of BCL2 protein] (PMID 34687144)
- Cisplatin promotes the reaction [SC-66 compound results in decreased expression of BCL2 protein] (PMID 34687144)
- SC-66 compound promotes the reaction [Cisplatin results in decreased expression of BCL2 protein] (PMID 34687144)
- 3-methyladenine promotes the reaction [SC-66 compound results in increased cleavage of CASP3 protein] (PMID 37741534)
- Chir 99021 inhibits the reaction [SC-66 compound results in increased cleavage of CASP3 protein] (PMID 34687144)
- Chloroquine promotes the reaction [SC-66 compound results in increased cleavage of CASP3 protein] (PMID 37741534)
- Cisplatin promotes the reaction [SC-66 compound results in increased cleavage of CASP3 protein] (PMID 34687144)
- SC-66 compound promotes the reaction [Cisplatin results in increased cleavage of CASP3 protein] (PMID 34687144)
- Chir 99021 inhibits the reaction [SC-66 compound results in decreased expression of CCND1 protein] (PMID 34687144)
- Cisplatin promotes the reaction [SC-66 compound results in decreased expression of CCND1 protein] (PMID 34687144)
- SC-66 compound promotes the reaction [Cisplatin results in decreased expression of CCND1 protein] (PMID 34687144)
- Chir 99021 inhibits the reaction [SC-66 compound results in increased expression of CDH1 protein] (PMID 34687144)
- Cisplatin promotes the reaction [SC-66 compound results in increased expression of CDH1 protein] (PMID 34687144)
- SC-66 compound promotes the reaction [Cisplatin results in increased expression of CDH1 protein] (PMID 34687144)
- Chir 99021 inhibits the reaction [SC-66 compound results in decreased expression of CTNNB1 protein] (PMID 34687144)
- Cisplatin promotes the reaction [SC-66 compound results in decreased expression of CTNNB1 protein] (PMID 34687144)
- SC-66 compound promotes the reaction [Cisplatin results in decreased expression of CTNNB1 protein] (PMID 34687144)
- SC-66 compound results in decreased expression of and results in increased phosphorylation of CTNNB1 protein (PMID 34687144)
- 4-phenylbutyric acid inhibits the reaction [SC-66 compound results in increased expression of CYCS protein] (PMID 37741534)
- 4-phenylbutyric acid inhibits the reaction [SC-66 compound results in increased expression of DDIT3 protein] (PMID 37741534)
- AKT activator SC79 promotes the reaction [SC-66 compound results in increased expression of DDIT3 protein] (PMID 37741534)
- DDIT3 protein affects the reaction [SC-66 compound results in increased cleavage of PARP1 protein] (PMID 37741534)
- DDIT3 protein affects the reaction [SC-66 compound results in increased lipidation of MAP1LC3B protein] (PMID 37741534)
- 4-phenylbutyric acid inhibits the reaction [SC-66 compound results in increased phosphorylation of EIF2AK3 protein] (PMID 37741534)
- Chir 99021 inhibits the reaction [SC-66 compound results in decreased phosphorylation of GSK3B protein] (PMID 34687144)
- Cisplatin inhibits the reaction [SC-66 compound results in decreased phosphorylation of GSK3B protein] (PMID 34687144)
- SC-66 compound inhibits the reaction [Cisplatin results in decreased phosphorylation of GSK3B protein] (PMID 34687144)
- 4-phenylbutyric acid inhibits the reaction [SC-66 compound results in increased expression of HSPA5 protein] (PMID 37741534)
- 3-methyladenine inhibits the reaction [SC-66 compound results in increased lipidation of MAP1LC3B protein] (PMID 37741534)
- 4-phenylbutyric acid inhibits the reaction [SC-66 compound results in increased lipidation of MAP1LC3B protein] (PMID 37741534)
- Chloroquine promotes the reaction [SC-66 compound results in increased lipidation of MAP1LC3B protein] (PMID 37741534)
- Chir 99021 inhibits the reaction [SC-66 compound results in decreased expression of MMP2 protein] (PMID 34687144)
- Cisplatin promotes the reaction [SC-66 compound results in decreased expression of MMP2 protein] (PMID 34687144)
- SC-66 compound promotes the reaction [Cisplatin results in decreased expression of MMP2 protein] (PMID 34687144)
- 3-methyladenine promotes the reaction [SC-66 compound results in increased cleavage of PARP1 protein] (PMID 37741534)
- 4-phenylbutyric acid inhibits the reaction [SC-66 compound results in increased cleavage of PARP1 protein] (PMID 37741534)
- Chloroquine promotes the reaction [SC-66 compound results in increased cleavage of PARP1 protein] (PMID 37741534)
- Chir 99021 inhibits the reaction [SC-66 compound results in decreased expression of SNAI1 protein] (PMID 34687144)
- Cisplatin promotes the reaction [SC-66 compound results in decreased expression of SNAI1 protein] (PMID 34687144)
- SC-66 compound promotes the reaction [Cisplatin results in decreased expression of SNAI1 protein] (PMID 34687144)
- 4-phenylbutyric acid inhibits the reaction [SC-66 compound results in decreased expression of SQSTM1 protein] (PMID 37741534)
- Chloroquine inhibits the reaction [SC-66 compound results in decreased expression of SQSTM1 protein] (PMID 37741534)
- Chir 99021 inhibits the reaction [SC-66 compound results in decreased expression of VIM protein] (PMID 34687144)
- Cisplatin promotes the reaction [SC-66 compound results in decreased expression of VIM protein] (PMID 34687144)
- SC-66 compound promotes the reaction [Cisplatin results in decreased expression of VIM protein] (PMID 34687144)

Effects on cell and tissue processes:
- 3-methyladenine promotes the reaction [SC-66 compound results in increased apoptotic process], in Urinary Bladder, Cell Line, Tumor (PMID 37741534)
- 4-phenylbutyric acid inhibits the reaction [SC-66 compound results in increased apoptotic process], in Urinary Bladder, Cell Line, Tumor (PMID 37741534)
- Chloroquine promotes the reaction [SC-66 compound results in increased apoptotic process], in Urinary Bladder, Cell Line, Tumor (PMID 37741534)
- DDIT3 protein affects the reaction [SC-66 compound results in increased apoptotic process], in Urinary Bladder, Cell Line, Tumor (PMID 37741534)
- SC-66 compound results in increased apoptotic process, in Urinary Bladder, Cell Line, Tumor (PMID 34687144, 37741534)
- [SC-66 compound results in increased positive regulation of autophagosome maturation] which results in increased autolysosome, in Urinary Bladder, Cell Line, Tumor (PMID 37741534)
- SC-66 compound results in increased autophagosome organization, in Urinary Bladder, Cell Line, Tumor (PMID 37741534)
- SC-66 compound results in increased autophagy, in Urinary Bladder, Cell Line, Tumor (PMID 37741534)
- Chir 99021 inhibits the reaction [SC-66 compound results in decreased cell chemotaxis], in Urinary Bladder, Cell Line, Tumor (PMID 34687144)
- SC-66 compound results in decreased cell chemotaxis, in Urinary Bladder, Cell Line, Tumor (PMID 34687144)
- Cisplatin promotes the reaction [SC-66 compound results in decreased cell growth], in Urinary Bladder, Cell Line, Tumor (PMID 34687144)
- SC-66 compound promotes the reaction [Cisplatin results in decreased cell growth], in Urinary Bladder, Cell Line, Tumor (PMID 34687144)
- SC-66 compound results in decreased cell growth, in Urinary Bladder, Cell Line, Tumor (PMID 34687144, 37741534)
- Chir 99021 inhibits the reaction [SC-66 compound results in decreased cell migration], in Urinary Bladder, Cell Line, Tumor (PMID 34687144)
- SC-66 compound results in decreased cell migration, in Urinary Bladder, Cell Line, Tumor (PMID 34687144)
- Chir 99021 inhibits the reaction [SC-66 compound results in decreased cell population proliferation], in Urinary Bladder, Cell Line, Tumor (PMID 34687144)
- SC-66 compound results in decreased cell population proliferation, in Urinary Bladder, Cell Line, Tumor (PMID 34687144, 37741534)
- 3-methyladenine promotes the reaction [SC-66 compound results in decreased cellular metabolic process], in Urinary Bladder, Cell Line, Tumor (PMID 37741534)
- 4-phenylbutyric acid inhibits the reaction [SC-66 compound results in decreased cellular metabolic process], in Urinary Bladder, Cell Line, Tumor (PMID 37741534)
- Chir 99021 promotes the reaction [SC-66 compound results in decreased cellular metabolic process], in Urinary Bladder, Cell Line, Tumor (PMID 34687144)
- Chloroquine promotes the reaction [SC-66 compound results in decreased cellular metabolic process], in Urinary Bladder, Cell Line, Tumor (PMID 37741534)
- DDIT3 protein affects the reaction [SC-66 compound results in decreased cellular metabolic process], in Urinary Bladder, Cell Line, Tumor (PMID 37741534)
- SC-66 compound results in decreased cellular metabolic process, in Urinary Bladder, Cell Line, Tumor (PMID 34687144, 37741534)
- [SC-66 compound affects mitotic cell cycle process] which results in increased G0 to G1 transition, in Urinary Bladder, Cell Line, Tumor (PMID 34687144)
- SC-66 compound affects mitotic cell cycle process, in Urinary Bladder, Cell Line, Tumor (PMID 34687144)
- SC-66 compound results in increased positive regulation of autophagosome maturation, in Urinary Bladder, Cell Line, Tumor (PMID 37741534)
- SC-66 compound affects regulation of mitochondrial membrane potential, in Urinary Bladder, Cell Line, Tumor, Mitochondria (PMID 37741534)
- SC-66 compound results in decreased wound healing, spreading of cells, in Urinary Bladder, Cell Line, Tumor (PMID 34687144)
